(-)-Citronellol (cpd08240) in ModelSEED biochemistry

formula C10H20O, charge 0, mass 156.0; SMILES CC(C)=CCC[C@H](C)CCO; InChIKey QMVPMAAFGQKVCJ-JTQLQIEISA-N

Synonyms: (-)-3,7-Dimethyloct-6-en-1-ol; (-)-beta-citronellol; (3S)-citronellol; (3S)-3,7-dimethyloct-6-en-1-ol; (S)-(-)-citronellol; (S)-3,7-dimethyl-6-octen-1-ol; citronellol; l-Citronellol

KEGG C11386; MetaCyc CPD-7980; ChEBI 88

Consumed in:
- NADP + (-)-Citronellol <=> NADPH + H+ + (S)-(-)-Citronellal (rxn07874, EC 1.1.1.183, 1.1.1.71)
- NADP + (-)-Citronellol => NADPH + 3 H+ + 4-isopropylcyclohexenecarbaldehyde (rxn35896, EC 1.1.1.71)
- NAD + (-)-Citronellol => NADH + 3 H+ + 4-isopropylcyclohexenecarbaldehyde (rxn35897, EC 1.1.1.71)
- NADP + (-)-Citronellol <=> NADPH + H+ + (R)-(+)-Citronellal (rxn35961, EC 1.1.1.71)
- NAD + (-)-Citronellol <=> NADH + H+ + (R)-(+)-Citronellal (rxn35962, EC 1.1.1.71)
- NAD + (-)-Citronellol <=> NADH + H+ + (S)-(-)-Citronellal (rxn36169, EC 1.1.1.71)
- NADP + H+ + (-)-Citronellol <=> NADPH + Decanal (rxn36170, EC 1.1.1.71)
- NAD + H+ + (-)-Citronellol <=> NADH + Decanal (rxn36171, EC 1.1.1.71)
- NADP + (-)-Citronellol <=> NADPH + 3 H+ + Geranial (rxn36172, EC 1.1.1.71)
- NAD + (-)-Citronellol <=> NADH + 3 H+ + Geranial (rxn36173, EC 1.1.1.71)